hsa-miR-6781-3p
Mus musculus, miRTarBase

Content: experimentally tested microRNA to target interactions; genes are those of the organism named

Weak evidence from HITS-CLIP聽, PMID 24038734 (1):
Ptbp1
